Valine,Leucine and Isoleucine degradation ( Valine,Leucine and Isoleucine degradation )
Source: INOH, through Pathway Commons. Organism: Homo sapiens.
The pairs below are inferred automatically from reactions and complexes. Any citations are for those, not for the pair itself. Where INOH names a whole class, such as kinases, every member is listed, tested or not.

Relations between its molecules:
Each of acceptor, isovaleryl-CoA is consumed under control of IVD.
coenzyme A is consumed under control of ACAA1, ACAA2, HADHB, HMGCS1, HMGCS2.
(3S)-3-hydroxy-3-methylglutaryl-CoA is consumed under control of HMGCS1, HMGCS2.
2-methylacetoacetyl-CoA is consumed under control of ACAA1, ACAA2, HADHB.
Each of 3-methylbut-2-enoyl-CoA, carbon dioxide is consumed under control of MCCC1, MCCC2.
(S)-methylmalonaldehydic acid is consumed under control of ALDH1A1, ALDH1A2, ALDH1B1, ALDH2, ALDH3A2, ALDH7A1, ALDH9A1, HIBADH.
acceptor is used to produce 3-methylbut-2-enoyl-CoA; hydrogen donor [PMID 423207, 1976062, 8301571, 14004224, 14257634, 15734728].
coenzyme A is used to produce acetoacetyl-CoA, acetyl-CoA, propionyl-CoA.
(3S)-3-hydroxy-3-methylglutaryl-CoA is used to produce acetoacetyl-CoA, acetyl-CoA.
2-methylacetoacetyl-CoA is used to produce acetyl-CoA; propionyl-CoA [PMID 17371050].
Each of 3-methylbut-2-enoyl-CoA, carbon dioxide is used to produce trans-3-methylglutaconyl-CoA.
isovaleryl-CoA is used to produce 3-methylbut-2-enoyl-CoA, hydrogen donor.
(S)-methylmalonaldehydic acid is used to produce (S)-3-Hydroxy-2-methyl-propanoic acid, Methyl-malonic acid.
Each of ACAA1, ACAA2, HADHB controls production of acetyl-CoA, propionyl-CoA.
Each of ALDH1A1, ALDH1A2, ALDH1B1, ALDH2, ALDH3A2, ALDH7A1, ALDH9A1 controls production of Methyl-malonic acid.
HIBADH controls production of (S)-3-Hydroxy-2-methyl-propanoic acid.
Each of HMGCS1, HMGCS2 controls production of acetoacetyl-CoA, acetyl-CoA.
IVD controls production of 3-methylbut-2-enoyl-CoA, hydrogen donor.
Each of MCCC1, MCCC2 controls production of trans-3-methylglutaconyl-CoA [PMID 7356336, 11170888, 11181649, 11406611, 16023992].
acceptor reacts with isovaleryl-CoA.
coenzyme A reacts with (3S)-3-hydroxy-3-methylglutaryl-CoA, 2-methylacetoacetyl-CoA.
3-methylbut-2-enoyl-CoA reacts with carbon dioxide.

Genes (16): ACAA1, ACAA2, ALDH1A1, ALDH1A2, ALDH1B1, ALDH2, ALDH3A2, ALDH7A1, ALDH9A1, HADHB, HIBADH, HMGCS1, HMGCS2, IVD, MCCC1, MCCC2
Small molecules (15): (3S)-3-hydroxy-3-methylglutaryl-CoA; (S)-3-Hydroxy-2-methyl-propanoic acid; (S)-methylmalonaldehydic acid; 2-methylacetoacetyl-CoA; 3-methylbut-2-enoyl-CoA; Methyl-malonic acid; acceptor; acetoacetyl-CoA; acetyl-CoA; carbon dioxide; coenzyme A; hydrogen donor; isovaleryl-CoA; propionyl-CoA; trans-3-methylglutaconyl-CoA